AVT3 (SGD:S000001629)
GO-CAM causal activity model. Organism: Saccharomyces cerevisiae S288C.

Annotated activities:
- AVT3 has L-glutamine transmembrane transporter activity [PMID 11274162]
- AVT3 has L-isoleucine transmembrane transporter activity [PMID 11274162]
- AVT3 has L-tyrosine transmembrane transporter activity [PMID 11274162]
- AVT3 acts in amino acid transmembrane export from vacuole [PMID 11274162]
- AVT3 acts in proline transport [PMID 27246536]
Other statements:
- AVT3 (located in fungal-type vacuole membrane) [PMID 11274162]
- AVT3 (located in fungal-type vacuole) [PMID 27246536]